Pathway figure: Rutaecarpine Inhibits Doxorubicin-Induced Oxidative Stress and Apoptosis by Activating AKT Signaling Pathway
Paper: Rutaecarpine Inhibits Doxorubicin-Induced Oxidative Stress and Apoptosis by Activating AKT Signaling Pathway. Zi-Qi Liao, et al. Front Cardiovasc Med. 2021;8:809689. PMC8766983, F7

Caption: The proposed protective mechanism by rutaecarpine on DOX-induced heart failure. Rutaecarpine activated AKT/Nrf-2 signaling pathway, which in turn inhibited DOX-induced oxidative stress and apoptosis through regulating heme oxygenase-1 (HO-1) and GSH cysteine ligase modulatory subunit (GCLM) expression.
